Pathway: adenosylcobalamin biosynthesis
Organism: Methanococcus maripaludis (strain DSM 14266 / JCM 13030 / NBRC 101832 / S2 / LL)

Class: Cofactor biosynthesis

Member: Cobalt transport protein CbiN, gene cbiN (MMP1482), UniProt Q6LX70
  Location: Cell membrane; Multi-pass membrane protein
  Function: Part of the energy-coupling factor (ECF) transporter complex CbiMNOQ involved in cobalt import.
  Evidence for the pathway: by sequence model
Member: Probable cobalamin biosynthesis protein CobD, gene cobD (MMP0951), UniProt Q6LYN9
  Location: Cell membrane; Multi-pass membrane protein
  Function: Converts cobyric acid to cobinamide by the addition of aminopropanol on the F carboxylic group.
  Evidence for the pathway: by sequence model
Member: Probable cobyric acid synthase, gene cobQ (MMP1215), UniProt Q6LXX9
  Function: Catalyzes amidations at positions B, D, E, and G on adenosylcobyrinic A,C-diamide. NH(2) groups are provided by glutamine, and one molecule of ATP is hydrogenolyzed for each amidation.
  Evidence for the pathway: by sequence model

Sub-pathway: cob(II)yrinate a,c-diamide from sirohydrochlorin (anaerobic route)
Step 1 of 10: Sirohydrochlorin cobaltochelatase, gene cbiX (MMP0164), UniProt P61819, EC 4.99.1.3, 4.99.1.11
  Co-sirohydrochlorin + 2 H(+) = sirohydrochlorin + Co(2+) [RHEA:15893]
  Ni-sirohydrochlorin + 2 H(+) = sirohydrochlorin + Ni(2+) [RHEA:52796]
  Function: Catalyzes the insertion of Co(2+) into sirohydrochlorin as part of the anaerobic pathway to cobalamin biosynthesis. Involved in the biosynthesis of the unique nickel-containing tetrapyrrole coenzyme F430, the prosthetic group of methyl-coenzyme M reductase (MCR), which plays a key role in methanogenesis and anaerobic methane oxidation. Catalyzes the insertion of Ni(2+) into sirohydrochlorin to yield Ni-sirohydrochlorin.
  Evidence for the pathway: by sequence model
Step 6 of 10: Cobalt-precorrin-5B C(1)-methyltransferase, gene cbiD (MMP1203), UniProt P61988, EC 2.1.1.195
  Co-precorrin-5B + S-adenosyl-L-methionine = Co-precorrin-6A + S-adenosyl-L-homocysteine [RHEA:26285]
  Function: Catalyzes the methylation of C-1 in cobalt-precorrin-5B to form cobalt-precorrin-6A.
  Evidence for the pathway: by sequence model
Step 8 of 10: Probable cobalt-precorrin-6B C(15)-methyltransferase (decarboxylating), gene cbiT (MMP1221), UniProt P61820, EC 2.1.1.196
  Co-precorrin-6B + S-adenosyl-L-methionine = Co-precorrin-7 + S-adenosyl-L-homocysteine + CO2 [RHEA:36067]
  Function: Catalyzes the methylation of C-15 in cobalt-precorrin-6B followed by the decarboxylation of C-12 to form cobalt-precorrin-7.
  Evidence for the pathway: by sequence model
